MNXR109440: R05267

Reaction: glutathione disulfide (MNXM1371191) + H(+) (MNXM1) + hydroquinone (MNXM376) + chloride (MNXM735978) = chlorohydroquinone (MNXM4524) + 2 glutathione (MNXM490899)
Mass and charge balanced.
EC numbers: 2.5.1.-

The same reaction in each source database:
- KEGG R05267: Hydrochloric acid + Hydroquinone + Glutathione disulfide <=> Chlorohydroquinone + 2 Glutathione
- MetaCyc RXN-12506: chloride + hydroquinone + glutathione disulfide + H+ = chlorohydroquinone + 2 glutathione
- Rhea 53016: chlorohydroquinone + 2 glutathione = hydroquinone + glutathione disulfide + chloride + H(+)
- ModelSEED rxn06893 (R05267): H+ + Cl- + Oxidized glutathione + Quinol = 2 GSH + Chloroquinol
